A KEGG ortholog group

[Diseases]
  Multiple mitochondrial dysfunctions syndrome (H01894)

[Functional classification]
  KEGG Orthology (KO) > Brite Hierarchies > Protein families: genetic information processing > Mitochondrial biogenesis
  Mitochondrial biogenesis > Mitochondrial quality control factors > Regulator of mitochondrial biogenesis > Proteins involved in Fe-S cluster biogenesis

Name of this ortholog: iron-sulfur cluster assembly 1
KEGG ortholog K22063
Symbol: ISCA1

[Genes in model organisms]
  Homo sapiens (human): ISCA1
  Mus musculus (house mouse): Isca1
  Drosophila melanogaster (fruit fly): MagR
  Caenorhabditis elegans (nematode): Y39B6A.3
  Saccharomyces cerevisiae (budding yeast): ISA1
  Arabidopsis thaliana (thale cress): CPISCA, AT2G16710, AT2G36260
  Rattus norvegicus (rat): Isca1
  Danio rerio (zebrafish): isca1
  Schizosaccharomyces pombe (fission yeast): isa1
  Oryza sativa japonica (Japanese rice): 4340113, 4352230, 9272545

[Cross-references]
  COG: COG0316

[References]
  Cozar-Castellano I et al. hIscA: a protein implicated in the biogenesis of iron-sulfur clusters. Biochim Biophys Acta 1700:179-88 (2004) PMID:15262227
